iEC1364_W: Phenylalanine metabolism
Organism: Escherichia coli W
1 reaction and 5 genes.
The model file names no subsystems; reactions are grouped by the subsystem or pathway that their identifiers have in BiGG, VMH, KEGG or MetaCyc, so a group may be only a fragment of its pathway.

reaction | equation | compartment | EC | gene rule | PMID
Phenylacetyl-CoA oxygenase/reductase | Hydrogen + O2 + Phenylacetyl-CoA => 1,2-Dihydroxy-1,2-dihydrophenylacetyl-CoA | cytosol | - | (paaG [ECW_m1522] and paaH [ECW_m1523] and paaI [ECW_m1524] and paaJ [ECW_m1525] and paaK [ECW_m1526]) or (paaG [ECW_m1522] and paaH [ECW_m1523] and paaI [ECW_m1524] and paaJ [ECW_m1525]) | -